Organism: Chlorobaculum parvum (strain DSM 263 / NCIMB 8327) (Chlorobium vibrioforme subsp. thiosulfatophilum)

Sub-pathway: D-glyceraldehyde 3-phosphate and beta-D-fructose 6-phosphate from D-ribose 5-phosphate and D-xylulose 5-phosphate (non-oxidative stage)
Step 2 of 3: Transaldolase, gene tal (Cpar_2042), UniProt B3QLU3, EC 2.2.1.2
  D-sedoheptulose 7-phosphate + D-glyceraldehyde 3-phosphate = D-erythrose 4-phosphate + beta-D-fructose 6-phosphate [RHEA:17053]
  Location: Cytoplasm
  Evidence for the pathway: by sequence model

Pathway: pentose phosphate pathway (carbohydrate degradation) in Chlorobaculum parvum (strain DSM 263 / NCIMB 8327) (Chlorobium vibrioforme subsp. thiosulfatophilum).
